Organism: Silicibacter TM1040
Source: RegPrecise 3
Regulator type: RNA regulatory element
Size: 1 genes in 1 operons
Method: comparative genomics reconstruction; positions are relative to the first gene's start codon

Regulated operons:
Operon metK
  Element: TGCCGCCACAACGGC... at -56 (score 61.7)
  metK (TM1040_0193): S-adenosylmethionine synthetase (EC 2.5.1.6)

Regulon: SAM-SAH regulon
Biological process: Methionine metabolism
Effector: S-adenosylmethionine; S-adenosylhomocysteine
Regulator family: RF01727
Regulog: SAM-SAH - Rhodobacterales
